Organism: Ostreococcus tauri (Marine green alga)

Sub-pathway: S-adenosyl-L-methionine from L-methionine
Step 1 of 1: S-adenosylmethionine synthase, gene METK (Ot15g00960), UniProt Q00VB2, EC 2.5.1.6
  L-methionine + ATP + H2O = S-adenosyl-L-methionine + phosphate + diphosphate [RHEA:21080]
  Cofactors: Mn(2+), Mg(2+), Co(2+), K(+)
  Location: Cytoplasm
  Function: Catalyzes the formation of S-adenosylmethionine from methionine and ATP. The reaction comprises two steps that are both catalyzed by the same enzyme: formation of S-adenosylmethionine (AdoMet) and triphosphate, and subsequent hydrolysis of the triphosphate.
  Evidence for the pathway: by similarity

Pathway: S-adenosyl-L-methionine biosynthesis (amino-acid biosynthesis) in Ostreococcus tauri (Marine green alga).
